An enzyme

Reaction:
norsolorinic acid anthrone + O2 = norsolorinic acid + H2O

Reactions in KEGG:
Norsolorinic acid anthrone + Oxygen <=> Norsolorinic acid + H2O (R10224)

Substrates:
norsolorinic acid anthrone; O2

Products:
norsolorinic acid; H2O

Pathways:
Aflatoxin biosynthesis (map00254)
Metabolic pathways (map01100)
Biosynthesis of secondary metabolites (map01110)

Name of this enzyme: noranthrone monooxygenase
EC 1.13.12.20
Class: Oxidoreductases > Acting on single donors with incorporation of molecular oxygen (oxygenases) > With incorporation of one atom of oxygen (internal monooxygenases or internal mixed-function oxidases)
Systematic name: norsolorinic acid anthrone:oxygen 9-oxidoreductase (norsolorinic acid-forming)
Also called: norsolorinate anthrone oxidase

Comment:
Involved in the synthesis of aflatoxins in the fungus Aspergillus parasiticus.

Orthologs:
noranthrone monooxygenase (HYPC, K17643)

History:
EC 1.13.12.20 created 2013

References:
Ehrlich KC et al. HypC, the anthrone oxidase involved in aflatoxin biosynthesis. Appl Environ Microbiol 76:3374-7 (2010) PMID:20348292
